Relations of Homo sapiens GLRB in PhosphoSitePlus, through Pathway Commons

GLRB has its phosphorylation controlled by SRC [PMID 11882681].